Organism: Homo sapiens

Regulation collected from pathway and interaction resources:
- FOXP3 (Forkhead box protein P3) regulates transcription of [this gene product] [HTRIdb; PMID 20554955]
- Binding partners, no direction known: TNNI3 [HPRD, Lit-BM-17; PMID 16516408]

Intercellular roles and location: intracellular

Target: RCAN3
Identifier: Q9UKA8
Protein name: Calcipressin-3